# Apparent Mineralocorticoid Excess Syndrome (SMP0000717, PW000694)

Organism: Homo sapiens
Category: Metabolite Pathway / Disease

## Summary
Apparent mineralocorticoid excess (AME), also known as cortisol 11-beta-ketoreductase deficiency, is an extremely rare inborn error of metabolism (IEM) and autosomal recessive disorder of the steroidogenesis pathway. It is caused by a mutation in the HSD11B2 gene which encodes for corticosteroid 11-beta-dehydrogenase isozyme 2, and enzyme that converts cortisol to cortisone in the cell. Without this enzyme being functional, an accumulation of tetrahydrocortisol builds up, while tetrahydrocortisone levels dissipate. AME is characterized excessive thirst and urination, and along with this, symptoms include low levels of aldosterone, failure to thrive and hypertension. Treatment with corticoids that suppress the secretion of cortisol within the body can affect blood pressure and aldosterone levels. Antihypertensive agents are also effective. It is estimated that AME affects less than 1 in 1,000,000 individuals, with less than 100 reported cases as of 2019.

## Proteins
Steroid 21-hydroxylase (CYP21A2, P08686); Cytochrome P450 11B1, mitochondrial (CYP11B1, P15538); Cholesterol side-chain cleavage enzyme, mitochondrial (CYP11A1, P05108); Corticosteroid 11-beta-dehydrogenase isozyme 2 (HSD11B2, P80365); Corticosteroid 11-beta-dehydrogenase isozyme 1 (HSD11B1, P28845); Reduced adrenal ferredoxin; Oxidized adrenal ferredoxin; Steroid 17-alpha-hydroxylase/17,20 lyase (CYP17A1, P05093); 3-oxo-5-beta-steroid 4-dehydrogenase (AKR1D1, P51857); 3 beta-hydroxysteroid dehydrogenase/Delta 5-->4-isomerase type 1 (HSD3B1, P14060); 3 beta-hydroxysteroid dehydrogenase/Delta 5-->4-isomerase type 2 (HSD3B2, P26439); Cytochrome P450 11B2, mitochondrial (CYP11B2, P19099); Aldo-keto reductase family 1 member C4 (AKR1C4, P17516)

## Metabolites
11-Dehydrocorticosterone; 11b,17a,21-Trihydroxypreg-nenolone; 11b,21-Dihydroxy-3,20-oxo-5b-pregnan-18-al; 11b,21-Dihydroxy-5b-pregnane-3,20-dione; 11b-Hydroxyprogesterone; 17-Hydroxyprogesterone; 17a,20a-Dihydroxycholesterol; 17a,21-Dihydroxy-5b-pregnane-3,11,20-trione; 17a-Hydroxypregnenolone; 17α,21-Dihydroxypregnenolone; 18-Hydroxycorticosterone; 20a,22b-Dihydroxycholesterol; 20α-Hydroxycholesterol; 21-Deoxycortisol; 21-Hydroxy-5b-pregnane-3,11,20-trione; 21-Hydroxypregnenolone; 22b-Hydroxycholesterol; 3a,11b,21-Trihydroxy-20-oxo-5b-pregnan-18-al; 3a,21-Dihydroxy-5b-pregnane-11,20-dione; 3a-Hydroxy-5b-pregnane-20-one; 4-Methylpentanal; 5a-Pregnane-3,20-dione; Acceptor; Aldosterone; Cholesterol; Cortexolone; Corticosterone; Cortisol; Cortisone; Deoxycorticosterone; Dihydrocortisol; Hydrogen Ion; NAD; NADH; NADP; NADPH; Oxygen; Pregnenolone; Progesterone; Reduced acceptor; Tetrahydrocorticosterone; Tetrahydrocortisol; Tetrahydrocortisone; Water

## Reactions and transport
1. Reduced adrenal ferredoxin + Cholesterol + Hydrogen Ion + Oxygen => Water + Oxidized adrenal ferredoxin + 22b-Hydroxycholesterol; enzyme: Cholesterol side-chain cleavage enzyme, mitochondrial (CYP11A1); EC 1.14.15.6; in Mitochondrion
2. Reduced adrenal ferredoxin + Hydrogen Ion + 22b-Hydroxycholesterol + Oxygen => Water + Oxidized adrenal ferredoxin + 20a,22b-Dihydroxycholesterol; enzyme: Cholesterol side-chain cleavage enzyme, mitochondrial (CYP11A1); EC 1.14.15.6; in Mitochondrion
3. 2 Reduced adrenal ferredoxin + 2 Hydrogen Ion + 20a,22b-Dihydroxycholesterol + Oxygen => Pregnenolone + 2 Water + 2 Oxidized adrenal ferredoxin + 4-Methylpentanal; enzyme: Cholesterol side-chain cleavage enzyme, mitochondrial (CYP11A1); EC 1.14.15.6; in Mitochondrion
4. Pregnenolone + NAD => NADH + Progesterone + Hydrogen Ion; enzyme: 3 beta-hydroxysteroid dehydrogenase/Delta 5-->4-isomerase type 1 (HSD3B1); in Endoplasmic Reticulum Membrane
5. Transport: Progesterone [Endoplasmic Reticulum] => Progesterone [Cytoplasm]
6. Reduced adrenal ferredoxin + Progesterone + Oxygen => 11b-Hydroxyprogesterone + Water + Oxidized adrenal ferredoxin; enzyme: Cytochrome P450 11B2, mitochondrial (CYP11B2); in Mitochondrion
7. Hydrogen Ion + NADPH + Progesterone <=> 5a-Pregnane-3,20-dione + NADP; enzyme: 3-oxo-5-beta-steroid 4-dehydrogenase (AKR1D1); EC 1.3.1.3; in Cytoplasm
8. Reduced adrenal ferredoxin + Cholesterol + Hydrogen Ion + Oxygen => Water + Oxidized adrenal ferredoxin + 20α-Hydroxycholesterol; enzyme: Cholesterol side-chain cleavage enzyme, mitochondrial (CYP11A1); EC 1.14.15.6; in Mitochondrion
9. 20α-Hydroxycholesterol + Reduced adrenal ferredoxin + Hydrogen Ion + Oxygen => Water + Oxidized adrenal ferredoxin + 20a,22b-Dihydroxycholesterol; enzyme: Cholesterol side-chain cleavage enzyme, mitochondrial (CYP11A1); EC 1.14.15.6; in Mitochondrion
10. 20α-Hydroxycholesterol + NADPH + Hydrogen Ion + Oxygen => Water + 17a,20a-Dihydroxycholesterol + NADP; enzyme: Steroid 17-alpha-hydroxylase/17,20 lyase (CYP17A1); in Mitochondrion
11. Reduced adrenal ferredoxin + Hydrogen Ion + 17a,20a-Dihydroxycholesterol + Oxygen => Water + Oxidized adrenal ferredoxin + 4-Methylpentanal + 17a-Hydroxypregnenolone; enzyme: Cholesterol side-chain cleavage enzyme, mitochondrial (CYP11A1); EC 1.14.15.6; in Mitochondrion
12. Oxygen + NADPH + 17a-Hydroxypregnenolone + Hydrogen Ion <=> Water + 17α,21-Dihydroxypregnenolone + NADP; enzyme: Steroid 21-hydroxylase (CYP21A2); EC 1.14.99.10; in Endoplasmic Reticulum Membrane
13. NAD + 17α,21-Dihydroxypregnenolone => NADH + Cortexolone + Hydrogen Ion; enzyme: 3 beta-hydroxysteroid dehydrogenase/Delta 5-->4-isomerase type 1 (HSD3B1); in Endoplasmic Reticulum Membrane
14. Cortexolone + Reduced adrenal ferredoxin + Oxygen => Cortisol + Water + Oxidized adrenal ferredoxin; enzyme: Cytochrome P450 11B1, mitochondrial (CYP11B1); EC 1.14.15.4; in Mitochondrion
15. Cortisol + NADP => Cortisone + NADPH + Hydrogen Ion; enzyme: Corticosteroid 11-beta-dehydrogenase isozyme 2 (HSD11B2); EC 1.1.1.-; in Endoplasmic Reticulum Membrane
16. NADH + Cortisol + Hydrogen Ion <=> NAD + 11b,17a,21-Trihydroxypreg-nenolone; enzyme: 3 beta-hydroxysteroid dehydrogenase/Delta 5-->4-isomerase type 2 (HSD3B2); in Endoplasmic Reticulum Membrane
17. Reduced adrenal ferredoxin + 17α,21-Dihydroxypregnenolone + Oxygen => Water + Oxidized adrenal ferredoxin + 11b,17a,21-Trihydroxypreg-nenolone; enzyme: Cytochrome P450 11B1, mitochondrial (CYP11B1); EC 1.14.15.4; in Mitochondrion
18. NAD + 17a-Hydroxypregnenolone => NADH + 17-Hydroxyprogesterone + Hydrogen Ion; enzyme: 3 beta-hydroxysteroid dehydrogenase/Delta 5-->4-isomerase type 1 (HSD3B1); in Endoplasmic Reticulum Membrane
19. Reduced adrenal ferredoxin + 17-Hydroxyprogesterone + Oxygen => Water + Oxidized adrenal ferredoxin + 21-Deoxycortisol; enzyme: Cytochrome P450 11B1, mitochondrial (CYP11B1); EC 1.14.15.4; in Mitochondrion
20. Tetrahydrocorticosterone + NADP <=> 11b,21-Dihydroxy-5b-pregnane-3,20-dione + NADPH; enzyme: Aldo-keto reductase family 1 member C4 (AKR1C4); in Cytoplasm
21. 3a-Hydroxy-5b-pregnane-20-one + NADP <=> Hydrogen Ion + 5a-Pregnane-3,20-dione + NADPH; enzyme: Aldo-keto reductase family 1 member C4 (AKR1C4); in Cytoplasm
22. 11b,21-Dihydroxy-3,20-oxo-5b-pregnan-18-al + NADP => Aldosterone + NADPH; enzyme: 3-oxo-5-beta-steroid 4-dehydrogenase (AKR1D1); EC 1.3.1.3; in Cytoplasm
23. Tetrahydrocortisol + NADP <=> Hydrogen Ion + Dihydrocortisol + NADPH; enzyme: Aldo-keto reductase family 1 member C4 (AKR1C4); in Cytoplasm
24. Dihydrocortisol + NADP <=> Hydrogen Ion + Cortisol + NADPH; enzyme: 3-oxo-5-beta-steroid 4-dehydrogenase (AKR1D1); EC 1.3.1.3; in Cytoplasm
25. 11b,21-Dihydroxy-3,20-oxo-5b-pregnan-18-al + NADPH => 3a,11b,21-Trihydroxy-20-oxo-5b-pregnan-18-al + NADP; enzyme: Aldo-keto reductase family 1 member C4 (AKR1C4); in Cytoplasm
26. Tetrahydrocortisone + NADP <=> Hydrogen Ion + 17a,21-Dihydroxy-5b-pregnane-3,11,20-trione + NADPH; enzyme: Aldo-keto reductase family 1 member C4 (AKR1C4); in Cytoplasm
27. 17a,21-Dihydroxy-5b-pregnane-3,11,20-trione + NADP <=> Hydrogen Ion + Cortisone + NADPH; enzyme: 3-oxo-5-beta-steroid 4-dehydrogenase (AKR1D1); EC 1.3.1.3; in Cytoplasm
28. Tetrahydrocorticosterone + NADP => 3a,21-Dihydroxy-5b-pregnane-11,20-dione + NADPH + Hydrogen Ion; enzyme: Corticosteroid 11-beta-dehydrogenase isozyme 1 (HSD11B1); EC 1.1.1.146; in Endoplasmic Reticulum Membrane
29. 3a,21-Dihydroxy-5b-pregnane-11,20-dione + NADP => 21-Hydroxy-5b-pregnane-3,11,20-trione + Hydrogen Ion + NADPH; enzyme: Aldo-keto reductase family 1 member C4 (AKR1C4); in Cytoplasm
30. 21-Deoxycortisol + Oxygen + Reduced acceptor => Water + Acceptor + Cortisol; enzyme: Steroid 21-hydroxylase (CYP21A2); EC 1.14.99.10; in Endoplasmic Reticulum Membrane
31. Water + 21-Deoxycortisol + Acceptor => Oxygen + Reduced acceptor + 11b-Hydroxyprogesterone; enzyme: Steroid 17-alpha-hydroxylase/17,20 lyase (CYP17A1); in Endoplasmic Reticulum Membrane
32. Oxygen + Reduced acceptor + 11b-Hydroxyprogesterone => Water + Corticosterone + Acceptor; enzyme: Steroid 21-hydroxylase (CYP21A2); EC 1.14.99.10; in Endoplasmic Reticulum Membrane
33. Corticosterone => 11b,21-Dihydroxy-5b-pregnane-3,20-dione; spontaneous; in Cytoplasm
34. Reduced adrenal ferredoxin + Oxygen + Corticosterone => Water + Oxidized adrenal ferredoxin + 18-Hydroxycorticosterone; enzyme: Cytochrome P450 11B1, mitochondrial (CYP11B1); EC 1.14.15.4; in Mitochondrion
35. Reduced adrenal ferredoxin + 18-Hydroxycorticosterone + Oxygen => 2 Water + Oxidized adrenal ferredoxin + Aldosterone; enzyme: Cytochrome P450 11B2, mitochondrial (CYP11B2); in Mitochondrion
36. Corticosterone + NADP => 11-Dehydrocorticosterone + NADPH; enzyme: Corticosteroid 11-beta-dehydrogenase isozyme 2 (HSD11B2); EC 1.1.1.-; in Endoplasmic Reticulum
37. 11-Dehydrocorticosterone => 21-Hydroxy-5b-pregnane-3,11,20-trione; spontaneous; in Cytoplasm
38. Oxygen + Progesterone + Reduced acceptor => Water + 17-Hydroxyprogesterone + Acceptor; enzyme: Steroid 17-alpha-hydroxylase/17,20 lyase (CYP17A1); in Endoplasmic Reticulum Membrane
39. Oxygen + 17-Hydroxyprogesterone + Reduced acceptor => Water + Acceptor + Cortexolone; enzyme: Steroid 21-hydroxylase (CYP21A2); EC 1.14.99.10; in Endoplasmic Reticulum Membrane
40. Oxygen + Progesterone + Reduced acceptor => Water + Acceptor + Deoxycorticosterone; enzyme: Steroid 21-hydroxylase (CYP21A2); EC 1.14.99.10; in Endoplasmic Reticulum Membrane
41. Reduced adrenal ferredoxin + Deoxycorticosterone + Oxygen => Water + Oxidized adrenal ferredoxin + Corticosterone; enzyme: Cytochrome P450 11B1, mitochondrial (CYP11B1); EC 1.14.15.4; in Mitochondrion
42. Oxygen + Pregnenolone + Reduced acceptor => Water + Acceptor + 21-Hydroxypregnenolone; enzyme: Steroid 21-hydroxylase (CYP21A2); EC 1.14.99.10; in Endoplasmic Reticulum Membrane
43. NAD + 21-Hydroxypregnenolone => NADH + Deoxycorticosterone + Hydrogen Ion; enzyme: 3 beta-hydroxysteroid dehydrogenase/Delta 5-->4-isomerase type 1 (HSD3B1); in Endoplasmic Reticulum Membrane
44. Oxygen + Pregnenolone + Reduced acceptor => Water + Acceptor + 17a-Hydroxypregnenolone; enzyme: Steroid 17-alpha-hydroxylase/17,20 lyase (CYP17A1); in Endoplasmic Reticulum Membrane

## Linked pathways
Steroid Biosynthesis (SMP0000023) via Cholesterol

## References
PMID 15761540, PMID 10074485, PMID 3061784, PMID 13092959, PMID 23770321, PMID 1654556, PMID 1944596, PMID 29162485, PMID 9226548, PMID 6282849, PMID 8274401, PMID 7650035, PMID 7626489, PMID 20522910, PMID 18407998, PMID 18848863, PMID 1594605, PMID 1346492, PMID 8439335, PMID 7903314